Differential role played by the MEK/ERK/EGR-1 pathway in orthopoxviruses vaccinia and cowpox biology
Differential role played by the MEK/ERK/EGR-1 pathway in orthopoxviruses vaccinia and cowpox biology. Patrícia N. G. Silva, et al. Biochem J. 2006 Aug 15;398(Pt 1):83-95. PMC1525012, F9

Both VV and CPV stimulate the MEK/ERK/EGR-1 pathway from early until late times of viral infective cycle. Upon stimulation, EGR-1 translocates into the nucleus where it binds to the regulatory region (EBS) of EGR-1-regulated genes to control their expression. Pharmacological (PD98059) and genetic (dominant-negative mutation, DN) inhibition of MEK/ERK in conjunction with gene silencing (siEGR1-20) approaches demonstrate a distinct requirement of the pathway for viral biology (see right-hand box; Un, unaffected). While viral TK gene expression upon pharmacological inhibition was equally delayed (D) for both viruses (see left-hand box), viral DNA (vDNA) replication was unaffected (Un) only for CPV. A post-replicative event is required (Ara C) for CPV- but not for VV-stimulated ERK1/2 phosphorylation.
